Relations of Homo sapiens NDUFA11 in Recon X, through Pathway Commons
The pairs below are inferred automatically from reactions and complexes. Any citations are for those, not for the pair itself.

NDUFA11 catalyses a step that follows the step catalysed by ABAT [PMID 2925663, 7721088, 8155713, 8269919, 8786138, 9417993 and 1 more]; ALDH1B1 [PMID 7180843, 10453733, 11047755, 19185523, 19185524]; ALDH2 [PMID 7180843, 10453733, 11047755, 19185523, 19185524]; ALDH3A2 [PMID 7180843, 10453733, 11047755, 19185523, 19185524]; ALDH7A1 [PMID 7180843, 10453733, 11047755, 19185523, 19185524]; ALDH9A1 [PMID 7180843, 10453733, 11047755, 19185523, 19185524]; CFAP410 [PMID 340460, 2115809, 2923620, 3338458, 7180843, 8401296 and 8 more]; COQ3 [PMID 1965190, 7180843, 7380842, 10777520, 11051212, 19185523 and 1 more]; ENTPD1 [PMID 3081514, 7180843, 19185523, 19185524]; ENTPD3 [PMID 3081514, 7180843, 19185523, 19185524]; ENTPD8 [PMID 3081514, 7180843, 19185523, 19185524]; LEFTY1 [PMID 3597357, 7180843, 9214289, 19185523, 19185524]; MARK1 [PMID 340460, 2115809, 2923620, 3338458, 7180843, 8401296 and 8 more]; PFKL [PMID 340460, 2115809, 2923620, 3338458, 7180843, 8401296 and 8 more]; PFKM [PMID 340460, 2115809, 2923620, 3338458, 7180843, 8401296 and 8 more]; PFKP [PMID 340460, 2115809, 2923620, 3338458, 7180843, 8401296 and 8 more]; PYCR1 [PMID 3597357, 7180843, 9214289, 19185523, 19185524]; PYCR2 [PMID 3597357, 7180843, 9214289, 19185523, 19185524]; PYCR3 [PMID 3597357, 7180843, 9214289, 19185523, 19185524]; VNN1 [PMID 7180843, 10453733, 11047755, 19185523, 19185524]; VNN2 [PMID 7180843, 10453733, 11047755, 19185523, 19185524]; VNN3P [PMID 7180843, 10453733, 11047755, 19185523, 19185524].
NDUFA11 catalyses a step that precedes the step catalysed by ABAT [PMID 2925663, 7721088, 8155713, 8269919, 8786138, 9417993 and 1 more]; ALDH1B1 [PMID 7180843, 10453733, 11047755, 19185523, 19185524]; ALDH2 [PMID 7180843, 10453733, 11047755, 19185523, 19185524]; ALDH3A2 [PMID 7180843, 10453733, 11047755, 19185523, 19185524]; ALDH7A1 [PMID 7180843, 10453733, 11047755, 19185523, 19185524]; ALDH9A1 [PMID 7180843, 10453733, 11047755, 19185523, 19185524]; CFAP410 [PMID 340460, 2115809, 2923620, 3338458, 7180843, 8401296 and 8 more]; ENTPD1 [PMID 3081514, 7180843, 19185523, 19185524]; ENTPD3 [PMID 3081514, 7180843, 19185523, 19185524]; ENTPD8 [PMID 3081514, 7180843, 19185523, 19185524]; LEFTY1 [PMID 3597357, 7180843, 9214289, 19185523, 19185524]; MARK1 [PMID 340460, 2115809, 2923620, 3338458, 7180843, 8401296 and 8 more]; PFKL [PMID 340460, 2115809, 2923620, 3338458, 7180843, 8401296 and 8 more]; PFKM [PMID 340460, 2115809, 2923620, 3338458, 7180843, 8401296 and 8 more]; PFKP [PMID 340460, 2115809, 2923620, 3338458, 7180843, 8401296 and 8 more]; PYCR1 [PMID 3597357, 7180843, 9214289, 19185523, 19185524]; PYCR2 [PMID 3597357, 7180843, 9214289, 19185523, 19185524]; PYCR3 [PMID 3597357, 7180843, 9214289, 19185523, 19185524]; VNN1 [PMID 7180843, 10453733, 11047755, 19185523, 19185524]; VNN2 [PMID 7180843, 10453733, 11047755, 19185523, 19185524]; VNN3P [PMID 7180843, 10453733, 11047755, 19185523, 19185524].
NDUFA11 controls consumption of 4-Aminobutanoate [PMID 2925663, 8155713, 8269919, 8786138, 9417993]; 4-ammoniobutanal [PMID 2925663, 8155713, 8269919, 8786138, 9417993]; coenzyme Q10 [PMID 7180843, 9878551, 11695836, 12231006, 12837546, 14741580 and 5 more].
NDUFA11 controls production of 4-Aminobutanoate [PMID 2925663, 8155713, 8269919, 8786138, 9417993]; 4-ammoniobutanal [PMID 2925663, 8155713, 8269919, 8786138, 9417993]; ubiquinol-10 [PMID 7180843, 19185523, 19185524].
NDUFA11 is in a complex with NDUFA1 [PMID 12611891, 14681455, 16756485, 16828051, 24344204, 30030361]; NDUFA10 [PMID 12611891, 14681455, 16756485, 16828051, 24344204, 30030361]; NDUFA12 [PMID 12611891, 14681455, 15317750, 16756485, 16828051, 24344204 and 1 more]; NDUFA13 [PMID 12611891, 14681455, 15317750, 16756485, 16828051, 24344204 and 1 more]; NDUFA2 [PMID 12611891, 14681455, 15317750, 16756485, 16828051, 24344204 and 1 more]; NDUFA3 [PMID 12611891, 14681455, 16756485, 16828051, 24344204, 30030361]; NDUFA4 [PMID 12611891]; NDUFA5 [PMID 12611891, 14681455, 15317750, 16756485, 16828051, 24344204 and 1 more]; NDUFA6 [PMID 12611891, 14681455, 16756485, 16828051, 24344204, 30030361]; NDUFA7 [PMID 12611891, 14681455, 15317750, 16756485, 16828051, 24344204 and 1 more]; NDUFA8 [PMID 12611891, 14681455, 16756485, 16828051, 24344204, 30030361]; NDUFA9 [PMID 12611891, 14681455, 16756485, 16828051, 24344204, 30030361]; NDUFAB1 [PMID 12611891, 14681455, 16756485, 16828051, 24344204, 30030361]; NDUFB1 [PMID 12611891, 14681455, 16756485, 16828051, 24344204, 30030361]; NDUFB10 [PMID 12611891, 14681455, 16756485, 16828051, 24344204, 30030361]; NDUFB2 [PMID 12611891, 14681455, 16756485, 16828051, 24344204, 30030361]; NDUFB3 [PMID 12611891, 14681455, 16756485, 16828051, 24344204, 30030361]; NDUFB4 [PMID 12611891, 14681455, 16756485, 16828051, 24344204, 30030361]; NDUFB5 [PMID 12611891, 14681455, 16756485, 16828051, 24344204, 30030361]; NDUFB6 [PMID 12611891, 14681455, 16756485, 16828051, 24344204, 30030361]; NDUFB7 [PMID 12611891, 14681455, 16756485, 16828051, 24344204, 30030361]; NDUFB8 [PMID 12611891, 14681455, 16756485, 16828051, 24344204, 30030361]; NDUFB9 [PMID 12611891, 14681455, 16756485, 16828051, 24344204, 30030361]; NDUFC1 [PMID 12611891, 14681455, 16756485, 16828051, 24344204, 30030361]; NDUFC2 [PMID 12611891, 14681455, 16756485, 16828051, 24344204, 30030361].
NDUFA11 is in a complex with NDUFS1 [PMID 12611891, 14681455, 15317750, 16756485, 16828051, 24344204 and 1 more]; NDUFS2 [PMID 12611891, 14681455, 15317750, 16756485, 16828051, 24344204 and 1 more]; NDUFS3 [PMID 12611891, 14681455, 15317750, 16756485, 16828051, 24344204 and 1 more]; NDUFS4 [PMID 12611891, 14681455, 15317750, 16756485, 16828051, 24344204 and 1 more]; NDUFS5 [PMID 12611891, 14681455, 16756485, 16828051, 24344204, 30030361]; NDUFS6 [PMID 12611891, 14681455, 15317750, 16756485, 16828051, 24344204 and 1 more]; NDUFS7 [PMID 12611891, 14681455, 15317750, 16756485, 16828051, 24344204 and 1 more]; NDUFS8 [PMID 12611891, 14681455, 15317750, 16756485, 16828051, 24344204 and 1 more]; NDUFV1 [PMID 12611891, 14681455, 15317750, 16756485, 16828051, 24344204 and 1 more]; NDUFV2 [PMID 12611891, 14681455, 15317750, 16756485, 16828051, 24344204 and 1 more]; NDUFV3 [PMID 12611891, 14681455, 15317750, 16756485, 16828051, 24344204 and 1 more]; TUSC3.